OptFlux repository model iMG746: Glutamate Metabolism
Organism: an organism that the file does not name
3 reactions and 5 genes.

1. glutamate synthase F420
   2-Oxoglutarate + coenzyme-ferredoxin-420-2-reduced + L-Glutamine -> coenzyme-ferredoxin-420-2-oxidized + 2 L-Glutamate + H  (cytoplasm)
   Genes: Mbar_A0662 and Mbar_A0663 and Mbar_A0664 and Mbar_A0665

2. Glutamate Dehydrogenase (NAD)
   L-Glutamate + H2O + Nicotinamide-adenine-dinucleotide <-> 2-Oxoglutarate + H + Nicotinamide-adenine-dinucleotide--reduced + Ammonium  (cytoplasm)
   Genes: Mbar_A2938

3. Glutamate Dehydrogenase (NADP), EC 1.4.1.13, 1.4.1.3, 1.4.1.4
   L-Glutamate + H2O + Nicotinamide-adenine-dinucleotide-phosphate <-> 2-Oxoglutarate + H + Nicotinamide-adenine-dinucleotide-phosphate--reduced + Ammonium  (cytoplasm)
   Genes: Mbar_A2938

Genes: Mbar_A0662, Mbar_A0663, Mbar_A0664, Mbar_A0665, Mbar_A2938